Iron-sulfur cluster biosynthesis: steps and enzymes across species

Class: Cofactor biosynthesis. Curated in 204 organisms.

Members:
- Cysteine desulfurase IscS (EC 2.8.1.7), 162 proteins: (sulfur carrier)-H + L-cysteine = (sulfur carrier)-SH + L-alanine
- Cysteine desulfuration protein SufE, 65 proteins
- Cysteine desulfurase (EC 2.8.1.7, 4.4.1.16), 58 proteins: (sulfur carrier)-H + L-cysteine = (sulfur carrier)-SH + L-alanine; L-selenocysteine + AH2 = hydrogenselenide + L-alanine + A + H(+)
- LYR motif-containing protein 4, 7 proteins
- Iron sulfur cluster assembly protein 1, mitochondrial, 7 proteins
- Iron-sulfur cluster assembly protein SufA, 3 proteins
- Iron-sulfur cluster co-chaperone protein HscB, 2 proteins
- NifU-like scaffold protein, 2 proteins
- Iron-sulfur cluster assembly protein SufC (EC 3.6.1.-), 2 proteins: ATP + H2O = ADP + phosphate + H(+)
- Iron-sulfur cluster assembly protein SufD, 2 proteins
- Cysteine desulfurase SufS (EC 2.8.1.7), 2 proteins: (sulfur carrier)-H + L-cysteine = (sulfur carrier)-SH + L-alanine
- Iron-sulfur cluster assembly protein 1, 2 proteins
- Iron sulfur cluster assembly protein 1, 2 proteins
- Iron-sulfur assembly protein IscA1, 1 protein
- Iron-sulfur assembly protein IscA2, 1 protein
- Iron-sulfur cluster assembly protein IscU, 1 protein
- Protein Isd11, 1 protein
- Iron-sulfur cluster assembly protein SufB, 1 protein
- Cysteine desulfurase IscS 1 (EC 2.8.1.7), 1 protein: (sulfur carrier)-H + L-cysteine = (sulfur carrier)-SH + L-alanine
- Cysteine desulfurase IscS 2 (EC 2.8.1.7), 1 protein: (sulfur carrier)-H + L-cysteine = (sulfur carrier)-SH + L-alanine
- Cysteine desulfurase (EC 2.8.1.7, 3.13.1.-, 4.4.1.16), 1 protein: (sulfur carrier)-H + L-cysteine = (sulfur carrier)-SH + L-alanine; L-selenocysteine + AH2 = hydrogenselenide + L-alanine + A + H(+); 3-sulfino-L-alanine + H2O = sulfite + L-alanine + H(+)
- Iron-sulfur cluster assembly enzyme IscU, 1 protein
- Iron-sulfur cluster assembly protein 2, 1 protein
- Iron-sulfur cluster assembly protein 3, 1 protein
- SufE-like protein 1, chloroplastic/mitochondrial, 1 protein
- SufE-like protein 2, chloroplastic, 1 protein
- Iron sulfur cluster assembly protein 2, mitochondrial, 1 protein
- Putative cysteine desulfuration protein SufE, 1 protein
- Putative cysteine desulfurase PbSufS (EC 2.8.1.7), 1 protein: (sulfur carrier)-H + L-cysteine = (sulfur carrier)-SH + L-alanine
